An enzyme

This enzyme is Transferred to 1.14.20.5.
EC 1.14.11.22
Class: Oxidoreductases > Acting on paired donors, with incorporation or reduction of molecular oxygen > With 2-oxoglutarate as one donor, and incorporation of one atom of oxygen into each donor

Comment
- Transferred entry: flavone synthase. Now EC 1.14.20.5, flavone synthase

History
- EC 1.14.11.22 created 2004, deleted 2018
